MNXR114356: UMP,2-oxoglutarate:oxygen oxidoreductase

Reaction: uridine-5'-aldehyde + CO2 + succinate + phosphate = UMP + 2-oxoglutarate + O2
Mass and charge balanced.
EC numbers: 1.14.11.49 (uridine-5'-phosphate dioxygenase)

The same reaction in each source database:
- KEGG R11053 (UMP,2-oxoglutarate:oxygen oxidoreductase): UMP + 2-Oxoglutarate + Oxygen <=> 5'-Dehydrouridine + Succinate + CO2 + Orthophosphate
- MetaCyc RXN-14397: UMP + 2-oxoglutarate + dioxygen => 5'-dehydrouridine + succinate + CO2 + phosphate
- Rhea 46500: UMP + 2-oxoglutarate + O2 = uridine-5'-aldehyde + succinate + CO2 + phosphate
- ModelSEED rxn47621: O2 + 2-Oxoglutarate + UMP = Phosphate + CO2 + Succinate + 5'-dehydrouridine
